Organism: not recorded

Reactions catalysed:
LysoPC(16:0/0:0) => CDP-Choline
LysoPE(16:0/0:0) => Glycerylphosphorylethanolamine

Enzyme or complex: Group XV phospholipase A2 (BcDNA.GH02384, UniProt Q8INV2)